SEC61B (Homo sapiens): relations recorded in Comparative Toxicogenomics Database
This database curates links between chemicals and genes. Its gene-to-gene pairs are inferred by rule, often only because both genes are linked to the same chemical, so the cited papers may not show a direct effect.

SEC61B has its expression controlled by FGF2 [PMID 37664457]; NOG [PMID 27188386].
SEC61B has its state changed by OGA.
SEC61B is affected by 17beta-hydroxy-5alpha-androstan-3-one [PMID 29581250]; Bisphenol B [PMID 34186270]; Copper [PMID 24690739]; FR900359 [PMID 37730182]; Lactic Acid [PMID 30851411]; all-trans-retinoic acid [PMID 17218384]; benzatropine [PMID 34122009]; bisphenol A [PMID 33376534, 34186270]; bisphenol F [PMID 34186270]; cadmium atom [PMID 35301059]; caffeine [PMID 35688186]; cannabidiol [PMID 34122009]; chloropicrin [PMID 26352163]; cisplatin [PMID 27392435, 27594783]; clozapine [PMID 34122009]; cyclosporin A [PMID 19770486, 20106945, 25270620, 25562108]; disulfiram [PMID 24690739]; dorsomorphin [PMID 27188386]; enzyme inhibitor [PMID 23301498]; genistein [PMID 26865667]; ivermectin [PMID 32959892]; nickel sulfate [PMID 18651567]; ribonucleotide; sunitinib [PMID 31533062]; thapsigargin [PMID 22378314].
SEC61B is affected by tunicamycin [PMID 22378314, 29453283]; valproic acid [PMID 23179753, 26272509, 27188386, 29154799].